LBR: innate immunity interactions
Curated in InnateDB. Organism: Homo sapiens.

EEB physically associates with LBR (physical association). anti bait coimmunoprecipitation, epithelial cell, prostate gland, PMID 24457600